Protein complexes predicted from mass spectrometry experiments, hu.MAP 3.0, confidence level 1 of 6 (1 is the highest)
Organism: Homo sapiens

Complex 03280.1: CD9, IGDCC4
Complex 03281.1: EMC8, EMC2, EMC4, EMC10, NADSYN1, EMC1, EMC6, EMC7, EMC3, EMC9
Complex 03282.1: SOWAHB, DIAPH1, DCAF7, SOWAHA, SOWAHC, C10orf71, HIPK2, C16orf95, FAM53C, DYRK1B
Complex 03283.1: SALL3, SALL1
Complex 03284.1: ZBTB37, ZBTB34
Complex 03285.1: OXLD1, RNASE13, TRMT2B
Complex 03286.1: TIMM17B, SLC1A5
Complex 03287.1: MAP1S, ELMOD3
Complex 03288.1: COA6, C16orf54, LHFPL4, TCEAL4, RBP7
Complex 03289.1: MORF4L2, PALB2, MRFAP1L1, MORF4L1, MRFAP1
Complex 03290.1: BCAS2, LINS1
Complex 03291.1: PFAS, GART, FASN
Complex 03292.1: SETDB2, SENP7
Complex 03293.1: LIPC, TTC7A
Complex 03294.1: HNRNPH3, HNRNPUL2, ZFR
Complex 03295.1: PIGX, ORAI1, AASS
Complex 03296.1: ZNF763, ZNF69
Complex 03297.1: KIZ, SCLT1
Complex 03298.1: ATP5F1C, ATP5PO, ATP5F1E
Complex 03299.1: C11orf58, TMEM69, EGLN3
Complex 03300.1: HAS3, OGG1, SLC16A7, TIMM17B, APLNR, MEST, SLC67A2, HYCC1, SLC25A32
Complex 03301.1: LYPLA1, CTSO
Complex 03302.1: TYROBP, PPY, PARP14, SIRAL2
Complex 03303.1: RNASEL, CACHD1, ST8SIA2, ST8SIA4
Complex 03304.1: TXNDC12, CELA2B
Complex 03305.1: NR0B2, ERO1B, ERO1A, ZNF641
Complex 03306.1: DDT, SAR1A, SAR1B
Complex 03307.1: MCPH1, CRACR2A
Complex 03308.1: SPIN4, SNX18
Complex 03309.1: EIF5B, UBAP2
Complex 03310.1: RBFOX3, ATP1A2, LIMK1, RXFP2, C22orf15
Complex 03311.1: HTRA4, TTC28
Complex 03312.1: MTERF1, PNPO
Complex 03313.1: ATP6V0C, MS4A12
Complex 03314.1: SRPK2, CDK12
Complex 03315.1: RAB29, MAIP1
Complex 03316.1: LTN1, TECR
Complex 03317.1: SELENOH, ANGPTL4, AASDHPPT
Complex 03318.1: CAMSAP1, MFHAS1
Complex 03319.1: GSN, KCTD10
